ModelSEED biochemistry: EC 1.6.-

1 reactions.

rxn16080 | R09218 | Pyrene-4,5-dione => Phenanthrene-4,5-dicarboxylate | EC 1.6.-.-; KEGG R09218; not balanced as written (MI:O:2|CI:-2)